EC 5.6.2.1: DNA topoisomerase (BRENDA) (part 1 of 16)
Reaction: ATP-independent breakage of single-stranded DNA, followed by passage and rejoining
Class: Isomerases > Isomerases altering macromolecular conformation > Enzymes altering nucleic acid conformation
Synonyms: Isomerase, deoxiribonucleate topo-, Topoisomerase, Type I DNA topoisomerase, Swivelase, Untwisting enzyme, Relaxing enzyme, Nicking-closing enzyme, omega-Protein, Deoxiribonucleate topoisomerase, Deoxiribonucleic topoisomerase, Topoisomerase I, TpI, Reverse gyrase, Topo I, Late protein H6, TOP1mt, htopo I, DNA topoisomerase IIIalpha, DNA topoisomerase III, topoisomerase V, topo V, type IB topoisomerase V, topoisomerase IIIalpha, hTopo IIIalpha, topoisomerase III, topo IB, topoisomerase IB, DNA topoisomerase IB, vTopo, DNA topoisomerase I, bcTopo I, TopA, type IB topoisomerase, Top1p, YTOP, LdTOP1L, LdTOP1S, hTopoI, variola topoisomerase IB, Poxviridae topoisomerase IB, Top1, topoisomerase IIIbeta, bcTopo IIIbeta, DNA topoisomerase, bi-subunit topoisomerase I, LdTOP1LS, topoisomerase IV, topoIV, TopIB, MimiTopIB, LdTop1, Vaccinia DNA topoisomerase I, yeastTop1, yeast DNA topoisomerase I, Bi-subunit topoisomerase IB, DNA topoisomerase 1, PfTopI, TopI, hTopo, top I, topoI, mTopoI, DNA topoisomerase I-B, EcTOP, YpTOP, human Top1, human topoisomerase I, hTop1p, human DNA topoisomerase I, ETOP, Ca-Top1, OpTop1, OlTop1, OjTop1, CrTop1, AtTop1, HsTop1, topoisomerase 1, human topo I, topo 1, DNA topoisomerase type I, type IA topoisomerase, MtbTopA, MsTopA, DNA topo I, type IA DNA topoisomerase, MtTOP1, LdTopIIIbeta, type I topoisomerase, Dam DNA topoisomerase III, ATP-independent type I topoisomerase, PfTopoI, HssTopoI, hTopI, MttopoI, topoisomerase I homolog, YrdD, DNA Top IB, SiRe_1176, TopR1, SsTop3, topoisomerase 1alpha, TOP1alpha, DNA topoisomerase I alpha, topoisomerase-I

Protein in Homo sapiens: studied in [Liu 1983, Hyder 1986, Gellert 1981, Suzuki 1989, Knudsen 1996, Chino 1998, Guichard 1998, Deady 1997, Spicer 1997, Lanza 1996, Fostel 1995, Ting 2003, Park 2003, Meng 2003, Hotoda 2000, Goulaouic 1999, Suzuki 2000, Rahier 2005, Chillemi 2004, Mialon 2005, Soe 2006, Gao 2006, Reguera 2006, Basnet 2007, Qin 2007]; studied in [Nagarajan 2006b, Hede 2007, Khan 2007, Hu 2006, Bond 2006, Koster 2007, Fiorani 2006, Rockstroh 2007, Froehlich 2008, Zhai 2008, Cheng 2008a, Dallavalle 2008, Li 2009, Dezhenkova 2008, Ambrosini 2008, Goswami 2008, Cheng 2008b, Han 2008, Beretta 2008, Lopez-Lazaro 2008, Lebedeva 2008, Hackbarth 2008, Sordet 2008, Gul 2009, Alpan 2009]; studied in [Diana 2008, Losasso 2008, Pham 2009, Lebedeva 2009, Galvez-Peralta 2009, Chua 2009, Cho 2009, Wang 2010a, Thapa 2010, Kostopoulos 2009, Shuai 2009, Eisenreich 2009, You 2009, Chan 2009, Tuduri 2009, Malina 2009, Fiorani 2009, Capranico 2010, Karki 2010, Khadka 2011, Shi 2011, Jeong 2011, Kurtzberg 2011, Arlt 2010, Jun 2011]; studied in [Thapa 2011, Peterson 2011, Arjmand 2010, Gentry 2011, Ishikawa 2012, Liu 2011a, Conda-Sheridan 2013, Gongora 2011, Laco 2011, Drwal 2011, Douarre 2012, Cortopassi 2014, Proszek 2013, de Oliveira Figueiredo 2014, Puc 2015, Ang 2016, Yu 2015, Wu 2018, Wright 2015, Jensen 2016, Ranjan 2017, Chan 2018, Gokduman 2016, Manzo 2018]; TOP1 (P11387) [Interthal 2004, Christmann-Franck 2007, Nagarajan 2006a, Khopde 2008, Cinelli 2008, Chillemi 2008, Sirikantaramas 2008, Lee 2009, Cinelli 2009, Song 2010, Szklarczyk 2009, Tian 2018, Kumar 2014, D'Alfonso 2016, Xin 2017]; TOP1MT (Q969P6) [Zhang 2008]; gene Top1 [Arno 2013]
Reaction and mechanism in Homo sapiens: ATP-independent breakage of single-stranded DNA, followed by passage and rejoining (Human topoisomerase I-mediated DNA relaxation reaction studied following modification of the enzyme at the active site tyrosine (position 723)) [Gao 2006]; ATP-independent breakage of single-stranded DNA, followed by passage and rejoining (demonstrated that human Topo I specifically stimulates the origin binding activity of PV E1, apparently through a protein-protein interaction. Topo I stimulates the origin binding activity of papillomavirus protein E1. Topo I stimulation of E1 binding is highly specific, verified by enzyme-linked immunosorbent assays using a nonorigin DNA fragment, Topo I stimulation of E1 DNA binding activity is origin specific. E1 does not affect the DNA binding activity of Topo I. DNA modulates the interaction between E1 and Topo I (ELISA-based protein interaction assays). Topo I and E2 stimulate the origin binding of E1 independently(enzyme-linked immunosorbent assay)) [Hu 2006]; ATP-independent breakage of single-stranded DNA, followed by passage and rejoining (deprotonation of the 5' DNA end might be the limiting step in the topoisomerase religation mechanism) [Arno 2013]
Natural substrates and products in Homo sapiens: enzyme controls the topological state of DNA [Hyder 1986, Gellert 1981]; DNA structural alterations induced by UV lesions can be sufficient stimulus to induce cross-linking of topoisomerase I to cellular DNA [Lanza 1996]; Topo I is the first endogenous interaction partner for c-Jun in the regulation of cancer cell proliferation. Topo I and JNK-c Jun pathway cooperate in the regulation of eGFR gene expression and in the proliferation of HT-1080 cells [Mialon 2005]; human cells can rapidly activate and deactivate DNA topoisomerase I in response to a signal molecule, the activity of DNA topoisomerase I is highly regulated in HuT 78 cells upon treatment with interleukin-2, overview [Pham 2009]; Cdc2-like kinases and DNA topoisomerase I regulate alternative splicing of tissue factor, TF, via phosphorylation of serine/arginine-rich proteins. Selective inhibition of Cdc2-like kinases and DNA topoisomerase I elicite distinct changes in TF biosynthesis in TNF-alpha-stimulated endothelial cells, which impact endothelial procoagulant activity, overview [Eisenreich 2009]; reversible reaction. TopI produces a single strand break in DNA, allowing relaxation of DNA during its replication. The single strand break is then religated, thus restoring the DNA double strands. The enzymatic mechanism involves two sequential transesterification reactions. The cleavage reaction involves the active site Tyr723 acting as a nucleophile. A phenolic oxygen attacks a DNA phosphodiester bond, forming an intermediate in which the 3' end of the broken strand is covalently attached by an O4-phosphodiester bond to TopI tyrosine. The religation step consists of transesterification involving a nucleophilic attack by the hydroxyl oxygen at the 5' end of the broken strand. The equilibrium constant of the breakage and closure reactions is close to unity [Chan 2009]; Top1 functionally interacts with splicing factor ASF/SF2, alternative splicing factor/splicing factor 2 modulating its the function to prevent genomic instability in S phase [Tuduri 2009]; DNA topoisomerase IB catalyzes the relaxation of supercoiled DNA through the transient cleavage of one strand of a DNA duplex, molecular dynamics simulation of wild-type and mutant K681A enzymes, the N-terminal and C-terminal regions of the core domain show a slightly larger and a slightly smaller displacements, respectively, in the wild type than in the mutant enzyme, overview [Fiorani 2009]; human topoisomerase I is a dual-activity enzyme. First, it transiently nicks double-stranded DNA. Next, topo I is a kinase that phosphorylates SR proteins, essential splicing factors, and regulators of splicing composed of one or two RNA recognition motifs (RRMs) followed by the RS domain (RS) and containing numerous serine-arginine repeats. Topo I is one of several protein kinases that phosphorylate SR proteins, enzymes of both families, SRPK1 and CLK1 [Ishikawa 2012]
Natural substrates and products in Homo sapiens: the enzyme catalyzes the relaxation of supercoiled DNA during DNA replication and transcription [Gongora 2011]; supercoiled DNA -> relaxed DNA [de Oliveira Figueiredo 2014]

References:
[Liu 1983] Liu, L.F. HeLa topoisomerase I (1983), Methods Enzymol., 100, 133-137.
[Hyder 1986] Hyder, S.M.; Baldi, A.; Crespi, M.; Wittliff, J.L. Rapid purification of topoisomerase I from human breast cancer cells by high-performance liquid chromatography (1986), J. Chromatogr., 359, 433-447.
[Gellert 1981] Gellert, M. DNA topoisomerases (1981), Annu. Rev. Biochem., 50, 879-910.
[Suzuki 1989] Suzuki, M.; Takagi, E.; Kojima, K.; Izuta, S.; Yoshida, S. Rapid purification and structural study of DNA topoisomerase I from human Burkitt lymphoma Raji cells (1989), J. Biochem., 106, 742-744.
[Knudsen 1996] Knudsen, B.R.; Straub, T.; Boege, F. Separation and functional analysis of eukaryotic DNA topoisomerases by chromatography and electrophoresis (1996), J. Chromatogr., 684, 307-321.
[Chino 1998] Chino, M.; Nishikawa, K.; Yamada, A.; Ohsone, M.; Sawa, T.; Hanaoka, F.; Ishizuka, M.; Takeuchi, T. Effect of a novel antibiotic, heliquinomycin, on DNA helicase and cell growth (1998), J. Antibiot., 51, 480-486.
[Guichard 1998] Guichard, S.; Hennebelle, I.; Bugat, R.; Canal, P. Cellular interactions of 5-fluorouracil and the camptothecin analogue CPT-11 (irinotecan) in human colorectal carcinoma cell line (1998), Biochem. Pharmacol., 55, 667-676.
[Deady 1997] Deady, L.W.; Kaye, A.J.; Finlay, G.J.; Baguley, B.C.; Denny, W.A. Synthesis and antitumor properties of N-[2-(dimethylamino)ethyl]carboxamide derivatives of fused tetracyclic quinolines and quinoxalines: a new class of putative topoisomerase inhibitors (1997), J. Med. Chem., 40, 2040-2046.
[Spicer 1997] Spicer, J.A.; Gamage, S.A.; Atwell, G.J.; Finlay, G.J.; Baguley, B.C.; Denny, W.A. Structure-activity relationships for acridine-substituted analogues of the mixed topoisomerase I/II inhibitor N-[2-dimethylamino)ethyl]acridine-4-carboxamide (1997), J. Med. Chem., 40, 1919-1929.
[Lanza 1996] Lanza, A.; Tornaletti, S.; Rodolfo, C.; Scanavini, M.C.; Pedrini, A.M. Human DNA topoisomerase I-mediated cleavages stimulated by ultraviolet light-induced DNA damage (1996), J. Biol. Chem., 271, 6978-6986.
[Fostel 1995] Fostel, J.; Montgomery, D. Identification of the aminocatechol A-3253 as an in vitro poison of DNA topoisomerase I from Candida albicans (1995), Antimicrob. Agents Chemother., 39, 586-592.
[Ting 2003] Ting, C.Y.; Hsu, C.T.; Hsu, H.T.; Su, J.S.; Chen, T.Y.; Tarn, W.Y.; Kuo, Y.H.; Whang-Peng, J.; Liu, L.F.; Hwang, J. Isodiospyrin as a novel human DNA topoisomerase I inhibitor (2003), Biochem. Pharmacol., 66, 1981-1991.
[Park 2003] Park, H.J.; Lee, H.J.; Lee, E.J.; Hwang, H.J.; Shin, S.H.; Suh, M.E.; Kim, C.; Kim, H.J.; Seo, E.K.; Lee, S.K. Cytotoxicity and DNA topoisomerase inhibitory activity of benz[f]indole-4,9-dione analogs (2003), Biosci. Biotechnol. Biochem., 67, 1944-1949.
[Meng 2003] Meng, L.H.; Liao, Z.Y.; Pommier, Y. Non-camptothecin DNA topoisomerase I inhibitors in cancer therapy (2003), Curr. Top. Med. Chem., 3, 305-320.
[Hotoda 2000] Hotoda, N.; Hanai, R. Characterization of recombinant human DNA topoisomerase IIIalpha activity expressed in yeast (2000), J. Biochem., 127, 1109-1113.
[Goulaouic 1999] Goulaouic, H.; Roulon, T.; Flamand, O.; Grondard, L.; Lavelle, F.; Riou, J.F. Purification and characterization of human DNA topoisomerase IIIalpha (1999), Nucleic Acids Res., 27, 2443-2450.
[Suzuki 2000] Suzuki, T.; Uchida-Toita, M.; Andoh, T.; Yoshida, M. HTLV-1 tax oncoprotein binds to DNA topoisomerase I and inhibits its catalytic activity (2000), Virology, 270, 291-298.
[Rahier 2005] Rahier, N.J.; Eisenhauer, B.M.; Gao, R.; Thomas, S.J.; Hecht, S.M. On the role of E-ring oxygen atoms in the binding of camptothecin to the topoisomerase I-DNA covalent binary complex (2005), Bioorg. Med. Chem., 13, 1381-1386.
[Chillemi 2004] Chillemi, G.; Redinbo, M.; Bruselles, A.; Desideri, A. Role of the linker domain and the 203-214 N-terminal residues in the human topoisomerase I DNA complex dynamics (2004), Biophys. J., 87, 4087-4097.
[Interthal 2004] Interthal, H.; Quigley, P.M.; Hol, W.G.; Champoux, J.J. The role of lysine 532 in the catalytic mechanism of human topoisomerase I (2004), J. Biol. Chem., 279, 2984-2992.
[Mialon 2005] Mialon, A.; Sankinen, M.; Soderstrom, H.; Junttila, T.T.; Holmstrom, T.; Koivusalo, R.; Papageorgiou, A.C.; Johnson, R.S.; Hietanen, S.; Elenius, K.; Westermarck, J. DNA topoisomerase I is a cofactor for c-Jun in the regulation of epidermal growth factor receptor expression and cancer cell proliferation (2005), Mol. Cell. Biol., 25, 5040-5051.
[Soe 2006] Soe, K.; Hartung, S.; Grosse, F. Human topoisomerase I forms double cleavage complexes on natural DNA (2006), Biochem. Biophys. Res. Commun., 349, 178-185.
[Gao 2006] Gao, R.; Zhang, Y.; Dedkova, L.; Choudhury, A.K.; Rahier, N.J.; Hecht, S.M. Effects of modification of the active site tyrosine of human DNA topoisomerase I (2006), Biochemistry, 45, 8402-8410.
[Reguera 2006] Reguera, R.M.; Redondo, C.M.; Gutierrez de Prado, R.; Perez-Pertejo, Y.; Balana-Fouce, R. DNA topoisomerase I from parasitic protozoa: a potential target for chemotherapy (2006), Biochim. Biophys. Acta, 1759, 117-131.
[Christmann-Franck 2007] Christmann-Franck, S.; Fermandjian, S.; Mirambeau, G.; Der Garabedian, P.A. Molecular modelling studies on the interactions of human DNA topoisomerase IB with pyridoxal-compounds (2007), Biochimie, 89, 468-473.
[Basnet 2007] Basnet, A.; Thapa, P.; Karki, R.; Na, Y.; Jahng, Y.; Jeong, B.S.; Jeong, T.C.; Lee, C.S.; Lee, E.S. 2,4,6-Trisubstituted pyridines: Synthesis, topoisomerase I and II inhibitory activity, cytotoxicity, and structure-activity relationship (2007), Bioorg. Med. Chem., 15, 4351-4359.
[Qin 2007] Qin, Y.; Pang, J.Y.; Chen, W.H.; Zhao, Z.Z.; Liu, L.; Jiang, Z.H. Inhibition of DNA topoisomerase I by natural and synthetic mono- and dimeric protoberberine alkaloids (2007), Chem. Biodivers., 4, 481-487.
[Nagarajan 2006a] Nagarajan, M.; Morrell, A.; Antony, S.; Kohlhagen, G.; Agama, K.; Pommier, Y.; Ragazzon, P.A.; Garbett, N.C.; Chaires, J.B.; Hollingshead, M.; Cushman, M. Synthesis and biological evaluation of bisindenoisoquinolines as topoisomerase I inhibitors (2006), J. Med. Chem., 49, 5129-5140.
[Nagarajan 2006b] Nagarajan, M.; Morrell, A.; Ioanoviciu, A.; Antony, S.; Kohlhagen, G.; Agama, K.; Hollingshead, M.; Pommier, Y.; Cushman, M. Synthesis and evaluation of indenoisoquinoline topoisomerase I inhibitors substituted with nitrogen heterocycles (2006), J. Med. Chem., 49, 6283-6289.
[Hede 2007] Hede, M.S.; Petersen, R.L.; Froehlich, R.F.; Krueger, D.; Andersen, F.F.; Andersen, A.H.; Knudsen, B.R. Resolution of Holliday junction substrates by human topoisomerase I (2007), J. Mol. Biol., 365, 1076-1092.
[Khan 2007] Khan, Q.A.; Pilch, D.S. Topoisomerase I-mediated DNA cleavage induced by the minor groove-directed binding of bibenzimidazoles to a distal site (2007), J. Mol. Biol., 365, 561-569.
[Hu 2006] Hu, Y.; Clower, R.V.; Melendy, T. Cellular topoisomerase I modulates origin binding by bovine papillomavirus type 1 E1 (2006), J. Virol., 80, 4363-4371.
[Bond 2006] Bond, A.; Reichert, Z.; Stivers, J.T. Novel and specific inhibitors of a poxvirus type I topoisomerase (2006), Mol. Pharmacol., 69, 547-557.
[Koster 2007] Koster, D.A.; Palle, K.; Bot, E.S.; Bjornsti, M.A.; Dekker, N.H. Antitumour drugs impede DNA uncoiling by topoisomerase I (2007), Nature, 448, 213-217.
[Fiorani 2006] Fiorani, P.; Chillemi, G.; Losasso, C.; Castelli, S.; Desideri, A. The different cleavage DNA sequence specificity explains the camptothecin resistance of the human topoisomerase I Glu418Lys mutant (2006), Nucleic Acids Res., 34, 5093-5100.
[Rockstroh 2007] Rockstroh, A.; Kleinert, A.; Kramer, M.; Grosse, F.; Soe, K. Cellular stress triggers the human topoisomerase I damage response independently of DNA damage in a p53 controlled manner (2007), Oncogene, 26, 123-131.
[Zhang 2008] Zhang, H.; Pommier, Y. Mitochondrial topoisomerase I sites in the regulatory D-loop region of mitochondrial DNA (2008), Biochemistry, 47, 11196-11203.
[Froehlich 2008] Froehlich, R.F.; Juul, S.; Nielsen, M.B.; Vinther, M.; Veigaard, C.; Hede, M.S.; Andersen, F.F. Identification of a minimal functional linker in human topoisomerase I by domain swapping with Cre recombinase (2008), Biochemistry, 47, 7127-7136.
[Khopde 2008] Khopde, S.; Roy, R.; Simmons, D.T. The binding of topoisomerase I to T antigen enhances the synthesis of RNA-DNA primers during simian virus 40 DNA replication (2008), Biochemistry, 47, 9653-9660.
[Zhai 2008] Zhai, B.; Shuai, L.; Yang, L.; Weng, X.; Wu, L.; Wang, S.; Tian, T.; Wu, X.; Zhou, X.; Zheng, C. Octa-substituted anionic porphyrins: topoisomerase I inhibition and tumor cell apoptosis induction (2008), Bioconjug. Chem., 19, 1535-1542.
[Cheng 2008a] Cheng, Y.; An, L.K.; Wu, N.; Wang, X.D.; Bu, X.Z.; Huang, Z.S.; Gu, L.Q. Synthesis, cytotoxic activities and structure-activity relationships of topoisomerase I inhibitors: indolizinoquinoline-5,12-dione derivatives (2008), Bioorg. Med. Chem., 16, 4617-4625.
[Dallavalle 2008] Dallavalle, S.; Gattinoni, S.; Mazzini, S.; Scaglioni, L.; Merlini, L.; Tinelli, S.; Beretta, G.L.; Zunino, F. Synthesis and cytotoxic activity of a new series of topoisomerase I inhibitors (2008), Bioorg. Med. Chem. Lett., 18, 1484-1489.
[Li 2009] Li, Z.; Zhai, F.; Zhao, L.; Guo, Q.; You, Q. Design and synthesis of N-methylmaleimide indolocarbazole bearing modified 2-acetamino acid moieties as Topoisomerase I inhibitors (2009), Bioorg. Med. Chem. Lett., 19, 406-409.
[Dezhenkova 2008] Dezhenkova, L.G.; Susova, O.Y.; Shchekotikhin, A.E.; Preobrazhenskaya, M.N.; Shtil, A.A. Naphtho[2,3-f]indole-5,10-dione aminoalkyl derivatives: a new class of topoisomerase I inhibitors (2008), Bull. Exp. Biol. Med., 145, 334-337.
[Ambrosini 2008] Ambrosini, G.; Seelman, S.L.; Qin, L.X.; Schwartz, G.K. The cyclin-dependent kinase inhibitor flavopiridol potentiates the effects of topoisomerase I poisons by suppressing Rad51 expression in a p53-dependent manner (2008), Cancer Res., 68, 2312-2320.
[Goswami 2008] Goswami, A.; Qiu, S.; Dexheimer, T.S.; Ranganathan, P.; Burikhanov, R.; Pommier, Y.; Rangnekar, V.M. Par-4 binds to topoisomerase 1 and attenuates its DNA relaxation activity (2008), Cancer Res., 68, 6190-6198.
[Cheng 2008b] Cheng, X.; Wang, D.; Jiang, L.; Yang, D.; Chem. Biodivers. 5, 1335-1344 (2008) DNA topoisomerase I inhibitory alkaloids from Corydalis saxicola
[Han 2008] Han, H.J.; Tan, N.H.; Zeng, G.Z.; Fan, J.T.; Huang, H.Q.; Ji, C.J.; Jia, R.R.; Zhao, Q.S.; Zhang, Y.J.; Hao, X.J.; Wang, L.Q. Natural inhibitors of DNA topoisomerase I with cytotoxicities (2008), Chem. Biodivers., 5, 1364-1368.
[Beretta 2008] Beretta, G.L.; Perego, P.; Zunino, F. Targeting topoisomerase I: molecular mechanisms and cellular determinants of response to topoisomerase I inhibitors (2008), Expert Opin. Ther. Targets, 12, 1243-1256.
[Lopez-Lazaro 2008] Lopez-Lazaro, M.; Willmore, E.; Elliott, S.L.; Austin, C.A. Selenite induces topoisomerase I and II-DNA complexes in K562 leukemia cells (2008), Int. J. Cancer, 123, 2217-2221.
[Lebedeva 2008] Lebedeva, N.; Rechkunova, N.; Boiteux, S.; Lavrik, O. Trapping of human DNA topoisomerase I by DNA structures mimicking intermediates of DNA repair (2008), IUBMB Life, 60, 130-134.
[Hackbarth 2008] Hackbarth, J.S.; Galvez-Peralta, M.; Dai, N.T.; Loegering, D.A.; Peterson, K.L.; Meng, X.W.; Karnitz, L.M.; Kaufmann, S.H. Mitotic phosphorylation stimulates DNA relaxation activity of human topoisomerase I (2008), J. Biol. Chem., 283, 16711-16722.
[Sordet 2008] Sordet, O.; Goldman, A.; Redon, C.; Solier, S.; Rao, V.A.; Pommier, Y. Topoisomerase I requirement for death receptor-induced apoptotic nuclear fission (2008), J. Biol. Chem., 283, 23200-23208.
[Gul 2009] Gul, H.I.; Cizmecioglu, M.; Zencir, S.; Gul, M.; Canturk, P.; Atalay, M.; Topcu, Z. Cytotoxic activity of 4-hydroxychalcone derivatives against Jurkat cells and their effects on mammalian DNA topoisomerase I (2009), J. Enzyme Inhib. Med. Chem., 24, 804-807.
[Alpan 2009] Alpan, A.S.; Zencir, S.; Zupko, I.; Coban, G.; Rethy, B.; Gunes, H.S.; Topcu, Z. Biological activity of bis-benzimidazole derivatives on DNA topoisomerase I and HeLa, MCF7 and A431 cells (2009), J. Enzyme Inhib. Med. Chem., 24, 844-849.
[Diana 2008] Diana, P.; Martorana, A.; Barraja, P.; Montalbano, A.; Dattolo, G.; Cirrincione, G.; Dallacqua, F.; Salvador, A.; Vedaldi, D.; Basso, G.; Viola, G. Isoindolo[2,1-a]quinoxaline derivatives, novel potent antitumor agents with dual inhibition of tubulin polymerization and topoisomerase I (2008), J. Med. Chem., 51, 2387-2399.
[Cinelli 2008] Cinelli, M.A.; Morrell, A.; Dexheimer, T.S.; Scher, E.S.; Pommier, Y.; Cushman, M. Design, synthesis, and biological evaluation of 14-substituted aromathecins as topoisomerase I inhibitors (2008), J. Med. Chem., 51, 4609-4619.
[Losasso 2008] Losasso, C.; Cretaio, E.; Fiorani, P.; DAnnessa, I.; Chillemi, G.; Benedetti, P. A single mutation in the 729 residue modulates human DNA topoisomerase IB DNA binding and drug resistance (2008), Nucleic Acids Res., 36, 5635-5644.
[Chillemi 2008] Chillemi, G.; DAnnessa, I.; Fiorani, P.; Losasso, C.; Benedetti, P.; Desideri, A. Thr729 in human topoisomerase I modulates anti-cancer drug resistance by altering protein domain communications as suggested by molecular dynamics simulations (2008), Nucleic Acids Res., 36, 5645-5651.
[Sirikantaramas 2008] Sirikantaramas, S.; Yamazaki, M.; Saito, K. Mutations in topoisomerase I as a self-resistance mechanism coevolved with the production of the anticancer alkaloid camptothecin in plants (2008), Proc. Natl. Acad. Sci. USA, 105, 6782-6786.
[Pham 2009] Pham, M.H.; Kondapalli, N.; Reckord, C.L.; Foglesong, P.D. Interleukin-2 induces the activities of DNA topoisomerase I and DNA topoisomerase II in HuT 78 cells (2009), Biochem. Biophys. Res. Commun., 390, 577-580.
[Lebedeva 2009] Lebedeva, N.A.; Rechkunova, N.I.; Agama, K.; Pommier, Y.; Lavrik, O.I. Interaction of DNA topoisomerase 1 with DNA intermediates and proteins of base excision repair (2009), Biochemistry (Moscow), 74, 1278-1284.
[Lee 2009] Lee, S.H.; Van, H.T.; Yang, S.H.; Lee, K.T.; Kwon, Y.; Cho, W.J. Molecular design, synthesis and docking study of benz[b]oxepines and 12-oxobenzo[c]phenanthridinones as topoisomerase 1 inhibitors (2009), Bioorg. Med. Chem. Lett., 19, 2444-2447.
[Galvez-Peralta 2009] Galvez-Peralta, M.; Hackbarth, J.S.; Flatten, K.S.; Kaufmann, S.H.; Hiasa, H.; Xing, C.; Ferguson, D.M. On the role of topoisomerase I in mediating the cytotoxicity of 9-aminoacridine-based anticancer agents (2009), Bioorg. Med. Chem. Lett., 19, 4459-4462.
[Chua 2009] Chua, S.; Quek, N.; Li, M.; Ng, M.; Yuan, W.; Chua, M.; Guo, J.; Koh, L.; Ye, R.; Li, T. Nick-containing oligonucleotides as human topoisomerase I inhibitors (2009), Bioorg. Med. Chem. Lett., 19, 618-623.
[Cho 2009] Cho, H.J.; Jung, M.J.; Kwon, Y.; Na, Y. Oxiranylmethyloxy or thiiranylmethyloxy-azaxanthones and -acridone analogues as potential topoisomerase I inhibitors (2009), Bioorg. Med. Chem. Lett., 19, 6766-6769.
[Wang 2010a] Wang, P.; Ownby, S.; Zhang, Z.; Yuan, W.; Li, S. Cytotoxicity and inhibition of DNA topoisomerase I of polyhydroxylated triterpenoids and triterpenoid glycosides (2010), Bioorg. Med. Chem. Lett., 20, 2790-2796.
[Cinelli 2009] Cinelli, M.A.; Cordero, B.; Dexheimer, T.S.; Pommier, Y.; Cushman, M. Synthesis and biological evaluation of 14-(aminoalkyl-aminomethyl)aromathecins as topoisomerase I inhibitors: investigating the hypothesis of shared structure-activity relationships (2009), Bioorg. Med. Chem., 17, 7145-7155.
[Thapa 2010] Thapa, P.; Karki, R.; Thapa, U.; Jahng, Y.; Jung, M.J.; Nam, J.M.; Na, Y.; Kwon, Y.; Lee, E.S. 2-Thienyl-4-furyl-6-aryl pyridine derivatives: synthesis, topoisomerase I and II inhibitory activity, cytotoxicity, and structure-activity relationship study (2010), Bioorg. Med. Chem., 18, 377-386.
[Kostopoulos 2009] Kostopoulos, I.; Karavasilis, V.; Karina, M.; Bobos, M.; Xiros, N.; Pentheroudakis, G.; Kafiri, G.; Papakostas, P.; Vrettou, E.; Fountzilas, G. Topoisomerase I but not thymidylate synthase is associated with improved outcome in patients with resected colorectal cancer treated with irinotecan containing adjuvant chemotherapy (2009), BMC Cancer, 9, 339-348.
[Shuai 2009] Shuai, L.; Wang, S.; Zhang, L.; Fu, B.; Zhou, X. Cationic porphyrins and analogues as new DNA topoisomerase I and II inhibitors (2009), Chem. Biodivers., 6, 827-837.
[Eisenreich 2009] Eisenreich, A.; Bogdanov, V.Y.; Zakrzewicz, A.; Pries, A.; Antoniak, S.; Poller, W.; Schultheiss, H.P.; Rauch, U. Cdc2-like kinases and DNA topoisomerase I regulate alternative splicing of tissue factor in human endothelial cells (2009), Circ. Res., 104, 589-599.
[You 2009] You, Q.D.; Li, Z.Y.; Huang, C.H.; Yang, Q.; Wang, X.J.; Guo, Q.L.; Chen, X.G.; He, X.G.; Li, T.K.; Chern, J.W. Discovery of a novel series of quinolone and naphthyridine derivatives as potential topoisomerase I inhibitors by scaffold modification (2009), J. Med. Chem., 52, 5649-5661.
[Song 2010] Song, Y.; Shao, Z.; Dexheimer, T.S.; Scher, E.S.; Pommier, Y.; Cushman, M. Structure-based design, synthesis, and biological studies of new anticancer norindenoisoquinoline topoisomerase I inhibitors (2010), J. Med. Chem., 53, 1979-1989.
[Chan 2009] Chan, A.; Chang, W.; Chen, L.; Lee, C.; Chen, C.; Lin, C.; Hwang, J. Evodiamine stabilizes topoisomerase I-DNA cleavable complex to inhibit topoisomerase I activity (2009), Molecules, 14, 1342-1352.
[Tuduri 2009] Tuduri, S.; Crabbe, L.; Conti, C.; Tourriere, H.; Holtgreve-Grez, H.; Jauch, A.; Pantesco, V.; De Vos, J.; Thomas, A.; Theillet, C.; Pommier, Y.; Tazi, J.; Coquelle, A.; Pasero, P. Topoisomerase I suppresses genomic instability by preventing interference between replication and transcription (2009), Nat. Cell Biol., 11, 1315-1324.
[Malina 2009] Malina, J.; Vrana, O.; Brabec, V. Mechanistic studies of the modulation of cleavage activity of topoisomerase I by DNA adducts of mono- and bi-functional PtII complexes (2009), Nucleic Acids Res., 37, 5432-5442.
[Fiorani 2009] Fiorani, P.; Tesauro, C.; Mancini, G.; Chillemi, G.; D'Annessa, I.; Graziani, G.; Tentori, L.; Muzi, A.; Desideri, A. Evidence of the crucial role of the linker domain on the catalytic activity of human topoisomerase I by experimental and simulative characterization of the Lys681Ala mutant (2009), Nucleic Acids Res., 37, 6849-6858.
[Szklarczyk 2009] Szklarczyk, O.; Staron, K.; Cieplak, M. Native state dynamics and mechanical properties of human topoisomerase I within a structure-based coarse-grained model (2009), Proteins, 77, 420-431.
[Capranico 2010] Capranico, G.; Marinello, J.; Baranello, L. Dissecting the transcriptional functions of human DNA topoisomerase I by selective inhibitors: implications for physiological and therapeutic modulation of enzyme activity (2010), Biochim. Biophys. Acta, 1806, 240-250.
[Karki 2010] Karki, R.; Thapa, P.; Kang, M.J.; Jeong, T.C.; Nam, J.M.; Kim, H.L.; Na, Y.; Cho, W.J.; Kwon, Y.; Lee, E.S. Synthesis, topoisomerase I and II inhibitory activity, cytotoxicity, and structure-activity relationship study of hydroxylated 2,4-diphenyl-6-aryl pyridines (2010), Bioorg. Med. Chem., 18, 3066-3077.
[Khadka 2011] Khadka, D.B.; Le, Q.M.; Yang, S.H.; Van, H.T.; Le, T.N.; Cho, S.H.; Kwon, Y.; Lee, K.T.; Lee, E.S.; Cho, W.J. Design, synthesis and docking study of 5-amino substituted indeno[1,2-c]isoquinolines as novel topoisomerase I inhibitors (2011), Bioorg. Med. Chem., 19, 1924-1929.
[Shi 2011] Shi, W.; Marcus, S.L.; Lowary, T.L. Cytotoxicity and topoisomerase I/II inhibition of glycosylated 2-phenyl-indoles, 2-phenyl-benzo[b]thiophenes and 2-phenyl-benzo[b]furans (2011), Bioorg. Med. Chem., 19, 603-612.
[Jeong 2011] Jeong, B.; Choi, H.; Thapa, P.; Karki, R.; Lee, E.; Nam, J.; Na, Y.; Ha, E.; Kwon, Y.; Lee, E. Synthesis, topoisomerase I and II inhibitory activity, cytotoxicity, and structure-activity relationship study of rigid analogues of 2,4,6-trisubstituted pyridine containing 5,6-dihydrobenzo[h]quinoline moiety (2011), Bull. Korean Chem. Soc., 32, 303-306.
[Kurtzberg 2011] Kurtzberg, L.S.; Roth, S.; Krumbholz, R.; Crawford, J.; Bormann, C.; Dunham, S.; Yao, M.; Rouleau, C.; Bagley, R.G.; Yu, X.J.; Wang, F.; Schmid, S.M.; Lavoie, E.J.; Teicher, B.A. Genz-644282, a novel non-camptothecin topoisomerase I inhibitor for cancer treatment (2011), Clin. Cancer Res., 17, 2777-2787.
[Arlt 2010] Arlt, M.F.; Glover, T.W. Inhibition of topoisomerase I prevents chromosome breakage at common fragile sites (2010), DNA Repair, 9, 678-689.
[Jun 2011] Jun, K.Y.; Lee, E.Y.; Jung, M.J.; Lee, O.H.; Lee, E.S.; Park Choo, H.Y.; Na, Y.; Kwon, Y. Synthesis, biological evaluation, and molecular docking study of 3-(3-heteroatom substituted-2-hydroxy-1-propyloxy) xanthone analogues as novel topoisomerase IIalpha catalytic inhibitor (2011), Eur. J. Med. Chem., 46, 1964-1971.
[Thapa 2011] Thapa, U.; Thapa, P.; Karki, R.; Yun, M.; Choi, J.H.; Jahng, Y.; Lee, E.; Jeon, K.H.; Na, Y.; Ha, E.M.; Cho, W.J.; Kwon, Y.; Lee, E.S. Synthesis of 2,4-diaryl chromenopyridines and evaluation of their topoisomerase I and II inhibitory activity, cytotoxicity, and structure-activity relationship (2011), Eur. J. Med. Chem., 46, 3201-3209.
[Peterson 2011] Peterson, K.E.; Cinelli, M.A.; Morrell, A.E.; Mehta, A.; Dexheimer, T.S.; Agama, K.; Antony, S.; Pommier, Y.; Cushman, M. Alcohol-, diol-, and carbohydrate-substituted indenoisoquinolines as topoisomerase I inhibitors: investigating the relationships involving stereochemistry, hydrogen bonding, and biological activity (2011), J. Med. Chem., 54, 4937-4953.
[Arjmand 2010] Arjmand, F.; Muddassir, M. Design and synthesis of heterobimetallic topoisomerase I and II inhibitor complexes: In vitro DNA binding, interaction with 5'-GMP and 5'-TMP and cleavage studies (2010), J. Photochem. Photobiol. B, 101, 37-46.
[Gentry 2011] Gentry, A.C.; Juul, S.; Veigaard, C.; Knudsen, B.R.; Osheroff, N. The geometry of DNA supercoils modulates the DNA cleavage activity of human topoisomerase I (2011), Nucleic Acids Res., 39, 1014-1022.
[Ishikawa 2012] Ishikawa, T.; Krzysko, K.A.; Kowalska-Loth, B.; Skrajna, A.M.; Czubaty, A.; Girstun, A.; Cieplak, M.K.; Lesyng, B.; Staron, K. Activities of topoisomerase I in its complex with SRSF1 (2012), Biochemistry, 51, 1803-1816.
[Arno 2013] Arno, B.; Coletta, A.; Tesauro, C.; Zuccaro, L.; Fiorani, P.; Lentini, S.; Galloni, P.; Conte, V.; Floris, B.; Desideri, A. A small organic compound enhances the religation reaction of human topoisomerase I and identifies crucial elements for the religation mechanism (2013), Biosci. Rep., 33, e00025.
[Liu 2011a] Liu, W.; Zhu, L.; Guo, W.; Zhuang, C.; Zhang, Y.; Sheng, C.; Cheng, P.; Yao, J.; Wang, W.; Dong, G.; Wang, S.; Miao, Z.; Zhang, W. Synthesis and biological evaluation of novel 7-acyl homocamptothecins as Topoisomerase I inhibitors (2011), Eur. J. Med. Chem., 46, 2408-2414.
[Conda-Sheridan 2013] Conda-Sheridan, M.; Reddy, P.V.; Morrell, A.; Cobb, B.T.; Marchand, C.; Agama, K.; Chergui, A.; Renaud, A.; Stephen, A.G.; Bindu, L.K.; Pommier, Y.; Cushman, M. Synthesis and biological evaluation of indenoisoquinolines that inhibit both tyrosyl-DNA phosphodiesterase I (Tdp1) and topoisomerase I (Top1) (2013), J. Med. Chem., 56, 182-200.
[Gongora 2011] Gongora, C.; Vezzio-Vie, N.; Tuduri, S.; Denis, V.; Causse, A.; Auzanneau, C.; Collod-Beroud, G.; Coquelle, A.; Pasero, P.; Pourquier, P.; Martineau, P.; Del Rio, M. New topoisomerase I mutations are associated with resistance to camptothecin (2011), Mol. Cancer, 10, 64.
[Laco 2011] Laco, G.S. Evaluation of two models for human topoisomerase I interaction with dsDNA and camptothecin derivatives (2011), PLoS ONE, 6, e24314.
[Drwal 2011] Drwal, M.N.; Agama, K.; Wakelin, L.P.; Pommier, Y.; Griffith, R. Exploring DNA topoisomerase I ligand space in search of novel anticancer agents (2011), PLoS ONE, 6, e25150.
[Douarre 2012] Douarre, C.; Sourbier, C.; Dalla Rosa, I.; Brata Das, B.; Redon, C.E.; Zhang, H.; Neckers, L.; Pommier, Y. Mitochondrial topoisomerase I is critical for mitochondrial integrity and cellular energy metabolism (2012), PLoS ONE, 7, e41094.
[Cortopassi 2014] Cortopassi, W.A.; Penna-Coutinho, J.; Aguiar, A.C.; Pimentel, A.S.; Buarque, C.D.; Costa, P.R.; Alves, B.R.; Franca, T.C.; Krettli, A.U. Theoretical and experimental studies of new modified isoflavonoids as potential inhibitors of topoisomerase I from Plasmodium falciparum (2014), PLoS ONE, 9, e91191.
[Proszek 2013] Proszek, J.; Roy, A.; Jakobsen, A.K.; Fr?hlich, R.; Knudsen, B.R.; Stougaard, M. Topoisomerase I as a biomarker: detection of activity at the single molecule level (2013), Sensors, 14, 1195-1207.
[Tian 2018] Tian, Q.T.; Ding, C.Y.; Song, S.S.; Wang, Y.Q.; Zhang, A.; Miao, Z.H. New tanshinone I derivatives S222 and S439 similarly inhibit topoisomerase I/II but reveal different p53-dependency in inducing G2/M arrest and apoptosis (2018), Biochem. Pharmacol., 154, 255-264 .
[de Oliveira Figueiredo 2014] de Oliveira Figueiredo, P.; Perdomo, R.T.; Garcez, F.R.; de Fatima Cepa Matos, M.; de Carvalho, J.E.; Garcez, W.S. Further constituents of Galianthe thalictroides (Rubiaceae) and inhibition of DNA topoisomerases I and IIalpha by its cytotoxic beta-carboline alkaloids (2014), Bioorg. Med. Chem. Lett., 24, 1358-1361 .
[Puc 2015] Puc, J.; Kozbial, P.; Li, W.; Tan, Y.; Liu, Z.; Suter, T.; Ohgi, K.A.; Zhang, J.; Aggarwal, A.K.; Rosenfeld, M.G. Ligand-dependent enhancer activation regulated by topoisomerase-I activity (2015), Cell, 160, 367-380 .
[Ang 2016] Ang, R.; Teoh, L.; Chan, M.; Miswan, N.; Khoo, B. Comparing the expression of human DNA topoisomerase I in KM71H and X33 strains of Pichia pastoris (2016), Electron. J. Biotechnol., 21, 9-17 .
[Yu 2015] Yu, L.M.; Zhang, X.R.; Li, X.B.; Yang, Y.; Wei, H.Y.; He, X.X.; Gu, L.Q.; Huang, Z.S.; Pommier, Y.; An, L.K. Synthesis and biological evaluation of 6-substituted indolizinoquinolinediones as catalytic DNA topoisomerase I inhibitors (2015), Eur. J. Med. Chem., 101, 525-533 .
[Wu 2018] Wu, G.; Qi, X.; Mo, X.; Yu, G.; Wang, Q.; Zhu, T.; Gu, Q.; Liu, M.; Li, J.; Li, D. Structure-based discovery of cytotoxic dimeric tetrahydroxanthones as potential topoisomerase I inhibitors from a marine-derived fungus (2018), Eur. J. Med. Chem., 148, 268-278 .
[Kumar 2014] Kumar, A.; Bora, U. Molecular docking studies of curcumin natural derivatives with DNA topoisomerase I and II-DNA complexes (2014), Interdiscip. Sci. Comput. Life Sci., 6, 285-291 .
[Wright 2015] Wright, C.M.; van der Merwe, M.; DeBrot, A.H.; Bjornsti, M.A. DNA topoisomerase I domain interactions impact enzyme activity and sensitivity to camptothecin (2015), J. Biol. Chem., 290, 12068-12078 .
[Jensen 2016] Jensen, N.F.; Agama, K.; Roy, A.; Smith, D.H.; Pfister, T.D.; R?mer, M.U.; Zhang, H.L.; Doroshow, J.H.; Knudsen, B.R.; Stenvang, J.; Bruenner, N.; Pommier, Y. Characterization of DNA topoisomerase I in three SN-38 resistant human colon cancer cell lines reveals a new pair of resistance-associated mutations (2016), J. Exp. Clin. Cancer Res., 35, 56 .
[Ranjan 2017] Ranjan, N.; Story, S.; Fulcrand, G.; Leng, F.; Ahmad, M.; King, A.; Sur, S.; Wang, W.; Tse-Dinh, Y.C.; Arya, D.P. Selective inhibition of Escherichia coli RNA and DNA topoisomerase I by Hoechst 33258 derived mono- and bisbenzimidazoles (2017), J. Med. Chem., 60, 4904-4922 .
[D'Alfonso 2016] D'Alfonso, A.; Di Felice, F.; Carlini, V.; Wright, C.M.; Hertz, M.I.; Bjornsti, M.A.; Camilloni, G. Molecular mechanism of DNA topoisomerase I-dependent rDNA silencing Sir2p recruitment at ribosomal genes (2016), J. Mol. Biol., 428, 4905-4916 .
[Xin 2017] Xin, L.T.; Liu, L.; Shao, C.L.; Yu, R.L.; Chen, F.L.; Yue, S.J.; Wang, M.; Guo, Z.L.; Fan, Y.C.; Guan, H.S.; Wang, C.Y. Discovery of DNA topoisomerase I inhibitors with low-cytotoxicity based on virtual screening from natural products (2017), Mar. Drugs, 15, pii: E217 .
[Chan 2018] Chan, M.K.; Lim, S.K.; Miswan, N.; Chew, A.L.; Noordin, R.; Khoo, B.Y. Expression of stable and active human DNA topoisomerase I in Pichia pastoris (2018), Protein Expr. Purif., 141, 52-62 .
[Gokduman 2016] Gokduman, K. Strategies targeting DNA topoisomerase I in cancer chemotherapy camptothecins, nanocarriers for camptothecins, organic non-camptothecin compounds and metal complexes (2016), Curr. Drug Targets, 17, 1928-1939 .
[Manzo 2018] Manzo, S.G.; Hartono, S.R.; Sanz, L.A.; Marinello, J.; De Biasi, S.; Cossarizza, A.; Capranico, G.; Chedin, F. DNA topoisomerase I differentially modulates R-loops across the human genome (2018), Genome Biol., 19, 100 .